Organism: Burkholderia mallei (strain NCTC 10229)

Sub-pathway: chorismate from D-erythrose 4-phosphate and phosphoenolpyruvate
Step 2 of 7: 3-dehydroquinate synthase, gene aroB (BMA10229_A1758), UniProt A2S718, EC 4.2.3.4
  7-phospho-2-dehydro-3-deoxy-D-arabino-heptonate = 3-dehydroquinate + phosphate [RHEA:21968]
  Cofactors: Co(2+), Zn(2+), NAD(+)
  Location: Cytoplasm
  Function: Catalyzes the conversion of 3-deoxy-D-arabino-heptulosonate 7-phosphate (DAHP) to dehydroquinate (DHQ).
  Evidence for the pathway: by sequence model
Step 7 of 7: Chorismate synthase, gene aroC (BMA10229_A0401), UniProt A2S381, EC 4.2.3.5
  5-O-(1-carboxyvinyl)-3-phosphoshikimate = chorismate + phosphate [RHEA:21020]
  Cofactors: FMNH2
  Function: Catalyzes the anti-1,4-elimination of the C-3 phosphate and the C-6 proR hydrogen from 5-enolpyruvylshikimate-3-phosphate (EPSP) to yield chorismate, which is the branch point compound that serves as the starting substrate for the three terminal pathways of aromatic amino acid biosynthesis. This reaction introduces a second double bond into the aromatic ring system.
  Evidence for the pathway: by sequence model

Pathway: chorismate biosynthesis (metabolic intermediate biosynthesis) in Burkholderia mallei (strain NCTC 10229).
